ADAMTS16 (Homo sapiens): relations recorded in Comparative Toxicogenomics Database
Pathway Commons computed the links between genes from records about chemicals. Many just mean that two genes share a chemical or a treatment in the cited papers.

ADAMTS16 has its expression controlled by NOG [PMID 27188386].
ADAMTS16 has its state changed by CXCL8 [PMID 25435355, 28238931]; HSPA1A [PMID 25435355, 31730894].
ADAMTS16 is affected by BKM120 [PMID 36139627]; CGP 52608 [PMID 28238834]; N(alpha)-methyl-L-tryptophan [PMID 31054353]; Resveratrol [PMID 23557933]; aflatoxin B1 [PMID 30157460]; benzo[a]pyrene [PMID 25435355, 27901495, 30157460, 32234424, 34015484]; bisphenol A [PMID 31601247]; dorsomorphin [PMID 27188386]; phenylmercury acetate [PMID 26272509, 27188386]; silicon dioxide [PMID 25895662]; sotorasib [PMID 36139627]; testosterone [PMID 33359661]; trametinib [PMID 36139627]; triclosan [PMID 30510588].
ADAMTS16 is in a complex with RORA.